Protective mechanisms of curcumin in metabolic liver disease
Precision nutrition for NAFLD: a mechanistic rationale for targeting the cytokine landscape. Amin Ullah, et al. Front Cell Dev Biol. 2026 Apr 01;14(NA). PMC13079653, F5

Protective mechanisms of curcumin in metabolic liver disease. Curcumin modulates gut dysbiosis, adipose browning, and insulin pathways while suppressing antagonizing transcription factor (AATF)-driven steatohepatitis and hepatocellular carcinoma (HCC). (A) Schematic representation of curcumin’s effects on obesity-induced dysbiosis, NAFLD, and adipose tissue browning. In mice with high-fat diet (HFD)-induced obesity, body weight, epididymal fat mass, and inflammation were elevated. Curcumin supplementation alleviated HFD-related dysbiosis and hepatic steatosis. Mechanistically, curcumin enhanced adiponectin and adiponectin receptor-1 expression, improved insulin signaling activity, and suppressed lipogenesis-associated factors. These findings highlight the potential of curcumin in modulating gut dysbiosis, lipid metabolism, and insulin pathways in the context of diet-induced obesity. (B) Molecular mechanisms of curcumin in counteracting AATF-driven metabolic dysfunction, steatohepatitis, and HCC. Curcumin was administered for 12 weeks to mice that were fed either a western diet with sugar water (WDSW)/CCl4 or a chow diet with normal water (CDNW)/CCl4. In WDSW/CCl4 mice, curcumin treatment decreased fibrosis, NASH, and the development of HCC. Mechanistically, curcumin decreased apoptosis and AATF expression by altering the Kruppel-like factor 4 (KLF4) and specificity protein 1 (Sp1) signaling pathways

Candidate Homo sapiens genes, from OCR of the figure and alias matching: PRDM16, TMEM26, ZIC1, MICE, ADIPOR1, FAS, IL1B, KLF4, SP1, AATF, STAT3
